FBXW12: pathway-derived functional interactions
Reactome functional interaction network. Organism: Homo sapiens.

FBXW12 acts on [catalysis, same complex, shared input] UBE2A.
FBXW12 acts on and is acted on by [catalysis, same complex, shared input] CCDC22, COMMD1, CUL1, DCUN1D3, RBX1, RPS27A, SKP1, UBA52, UBB, UBC.
FBXW12 acts on and is acted on by [catalysis, shared input] BTRC, CCNF, DTX3L, FBXL12, FBXL13, FBXL14, FBXL15, FBXL16, FBXL18, FBXL19, FBXL20, FBXL21P, FBXL22, FBXL3, FBXL4, FBXL5, FBXL7, FBXL8, FBXO10, FBXO11, FBXO15, FBXO17, FBXO2, FBXO21, FBXO22, FBXO27, FBXO30, FBXO31, FBXO32, FBXO4, FBXO40, FBXO41, FBXO44, FBXO6, FBXO7, FBXO9, FBXW10, FBXW11, FBXW2, FBXW4, FBXW5, FBXW7, FBXW8, FBXW9, HECTD2, HERC5, HERC6, HUWE1, LMO7, LONRF1, MIB2, MYLIP, NEDD4L, RBBP6, RBCK1, RLIM, RNF114, RNF115, RNF144B, RNF19A, RNF19B, RNF213, RNF217, SIAH1, SIAH2, SKP2, SMURF2, SPSB1, TRIM21, TRIM36, TRIM69, TRIP12, UBR2, UNKL, WSB1, ZNRF1, ZNRF2.
FBXW12 is acted on by [catalysis, inhibition, same complex, shared input] DCUN1D1, NEDD8, UBE2M.
FBXW12 is acted on by [catalysis] COPS2, COPS3, COPS4, COPS5, COPS6, COPS7A, COPS7B, COPS8, GPS1.
FBXW12 is functionally linked, without direction, to [same complex, shared input] CAND1.